Pathway figure: Scheme presenting the major proteins of the DNA damage response (DDR) signaling pathway and the miRNAs that interact with them
Paper: Regulation of DNA Damage Response and Homologous Recombination Repair by microRNA in Human Cells Exposed to Ionizing Radiation. Magdalena Szatkowska, et al. Cancers (Basel). 2020 Jul;12(7):1838. PMC7408912, F4
Candidate Homo sapiens genes, from OCR of the figure and alias matching: H2AX, MIR421, ATM, MIR630

Caption: A scheme presenting the major proteins of the DNA damage response (DDR) signaling pathway and the miRNAs that interact with them. Following the induction of DNA double-strand breaks (DSBs) by irradiation, the reaction initiates protein components, such as sensors (MRN/H2AX), transducers (ATM/BRCA1/checkpoint protein 2 (Chk2)) and the effector protein (p53) in order to achieve a cellular response. Multiple miRNAs play a crucial role in the suppression of these DDR proteins in irradiated cancer cells, and some of these proteins may activate miRNAs, leading to a specific cellular response (see the main text for more details).
